Organism: Saccharomyces cerevisiae S288C
EC: 3.2.1.58
Location: Cell membrane; Lipid-anchor, GPI-anchor (Potential)
General function: Involved in hydrolase activity, hydrolyzing O-glycosyl compounds
Specific function: Successive hydrolysis of beta-D-glucose units from the non-reducing ends of (1->3)-beta-D-glucans, releasing alpha-glucose

Reactions
Alpha-D-Glucose + 1,3-beta-D-Glucan <=> 1,3-beta-D-Glucan + water

Pathways
Starch and sucrose metabolism (PW002481); Starch and sucrose metabolism (ec00500)

Metabolites
Alpha-D-Glucose; D-Glucose; water; 1,3-beta-D-Glucan

Gene Ontology
Function: catalytic activity; binding; ion binding; cation binding; hydrolase activity; hydrolase activity, acting on glycosyl bonds; hydrolase activity, hydrolyzing O-glycosyl compounds
Process: metabolic process; primary metabolic process; carbohydrate metabolic process

References
PMID 9169867, PMID 14562106

Protein: Glucan 1,3-beta-glucosidase 2 (EXG2, YDR261C, UniProt P52911); also called Exo-1,3-beta-glucanase 2